Curated chemical-gene interactions, Comparative Toxicogenomics Database
Organism: Rattus norvegicus

The compound results in increased expression of protein:
- Aurkb, Cdk1, Cdkn1a, Mki67 (PMID 23535288)

The compound results in decreased expression of protein:
- Cdk1, Mki67 (PMID 23535288)

Interactions in context:
- COMT protein results in increased methylation of the compound (PMID 11160877)
- [CYP2E1 protein results in increased metabolism of Phenol] which results in increased chemical synthesis of the compound (PMID 8211999)
- EPHX1 protein promotes the reaction [[CYP2E1 protein results in increased metabolism of Phenol] which results in increased chemical synthesis of the compound] (PMID 8211999)

Effects on cell and tissue processes:
- the compound inhibits the reaction [[Flavin Mononucleotide co-treated with Sodium Chloride co-treated with Edetic Acid co-treated with ammonium ferrous sulfate co-treated with NADP metabolite co-treated with Enzymes and Coenzymes] results in increased lipid oxidation] (PMID 106178)
- the compound inhibits the reaction [[[Flavin Mononucleotide co-treated with Sodium Chloride co-treated with Edetic Acid co-treated with ammonium ferrous sulfate co-treated with NADP metabolite co-treated with Enzymes and Coenzymes] results in increased lipid oxidation] which results in increased abundance of Malondialdehyde] (PMID 106178)
- the compound affects positive regulation of cell population proliferation, in Stomach (PMID 23535288)

Compound: catechol (MeSH C034221)
